MNXR147136: CTP:dolichol O-phosphotransferase

Reaction: CDP (MNXM1102191) + dolichyl phosphate (MNXM1107957) = CTP (MNXM1103718) + di-trans,poly-cis-dolichol (MNXM147098) + H(+) (MNXM1)
Mass and charge balanced.
Compounds:
- CDP (MNXM1102191; chebi:58069), C9H12N3O11P2, charge -3, SMILES NC1=NC(=O)N([C@@H]2O[C@H](COP(=O)([O-])OP(=O)([O-])[O-])[C@@H](O)[C@H]2O)C=C1
- dolichyl phosphate (MNXM1107957; chebi:16214), C25H45O4P, charge 0, SMILES CC(C)=CCC/C(C)=C/CC/C(C)=C/CC/C(C)=C\CCC(C)CCOP(=O)(O)O
- CTP (MNXM1103718; chebi:37563), C9H12N3O14P3, charge -4, SMILES NC1=NC(=O)N([C@@H]2O[C@H](COP(=O)([O-])OP(=O)([O-])OP(=O)([O-])[O-])[C@@H](O)[C@H]2O)C=C1
- di-trans,poly-cis-dolichol (MNXM147098; chebi:16091), C25H44O, charge 0, SMILES CC(C)=CCC/C(C)=C/CC/C(C)=C/CC/C(C)=C\CCC(C)CCO
- H(+) (MNXM1; mnx:PROTON), H, charge 1, SMILES [H+]
EC numbers: 2.7.1.108 (dolichol kinase)

The same reaction in each source database:
- KEGG R01018 (CTP:dolichol O-phosphotransferase): CTP + Dolichol <=> CDP + Dolichyl phosphate
